Peptidyl-diphthamide biosynthesis in Macaca fascicularis (Crab-eating macaque) (Cynomolgus monkey)

Class: Protein modification

Member: Diphthamide biosynthesis protein 3, gene DPH3, UniProt Q4R312
  [3Fe-4S](1+)-[protein] + Fe(2+)-[Dph3] = [3Fe-4S](0)-[protein] + Fe(3+)-[Dph3] [RHEA:71235]
  2 [3Fe-4S](0)-[protein] + 2 Fe(2+)-[Dph3] + NADH = 2 [4Fe-4S](1+)-[protein] + 2 [Dph3] + NAD(+) + H(+) [RHEA:71239]
  Cofactors: Fe(2+)
  Location: Cytoplasm. Nucleus
  Evidence for the pathway: curator inference
